Benzalkonium Compounds
Bos taurus, Comparative Toxicogenomics Database, MeSH D001548

Effects on cell and tissue processes:
- Benzalkonium Compounds results in increased cell death, in Chondrocytes, Cells, Cultured (PMID 20048105)
- Benzalkonium Compounds results in increased cell death, in Synovial Membrane, Cells, Cultured (PMID 20048105)
- betamethasone sodium phosphate promotes the reaction [Benzalkonium Compounds results in increased cell death], in Chondrocytes, Cells, Cultured (PMID 20048105)
